Caption: Schematic representation of the central synthesis pathway of chrysolaminarin in stramenopiles.
Paper: Laminarin, a Major Polysaccharide in Stramenopiles. Jichen Chen, et al. Mar Drugs. 2021 Oct;19(10):576. PMC8541152, F2
Pathway figure: Laminarin, a Major Polysaccharide in Stramenopiles
